A compound

[Properties]
- Formula: C5H15NO4P
- Exact mass: 184.0739
- Mol weight: 184.15

[Reactions]
- ATP + Choline <=> ADP + this compound (R01021, EC 2.7.1.32)
- Phosphatidylcholine + H2O <=> 1,2-Diacyl-sn-glycerol + this compound (R01312, EC 3.1.4.3)
- CTP + this compound <=> Diphosphate + CDP-choline (R01890, EC 2.7.7.15)
- Sphingomyelin + H2O <=> N-Acylsphingosine + this compound (R02541, EC 3.1.4.12)
- sn-Glycero-3-phosphocholine + H2O <=> Glycerol + this compound (R02591, EC 3.1.4.38)
- S-Adenosyl-L-methionine + Phosphodimethylethanolamine <=> S-Adenosyl-L-homocysteine + this compound (R06869, EC 2.1.1.103)
- this compound + H2O <=> Choline + Orthophosphate (R06871, EC 3.1.3.75)
- CDP-choline + H2O <=> CMP + this compound (R09538, EC 3.6.1.53)

[Pathways]
- Teichoic acid biosynthesis (map00552)
- Glycerophospholipid metabolism (map00564)
- Metabolic pathways (map01100)
- Choline metabolism in cancer (map05231)

[Modules]
- Phosphatidylcholine (PC) biosynthesis, choline => PC (M00090)

[Classification]
- Risk category of Japanese OTC drugs > Third-class OTC drugs > Inorganic and organic chemicals > this compound

The compound described above: Choline phosphate
KEGG compound C00588
Also called: Phosphorylcholine; Phosphocholine; O-Phosphocholine

[Cross-references]
- CAS: 107-73-3
- PubChem: 3867
- ChEBI: 18132
- KNApSAcK: C00007299
- PDB-CCD: PC[PDBj]
- J-GLOBAL: J215.288F
